superpathway of adenosine nucleotides de novo biosynthesis I

Organisms with evidence: Saccharomyces cerevisiae, Escherichia coli, Homo sapiens, Salmonella enterica, Arabidopsis thaliana
Source: PlantCyc 17.0

Steps:
[adenosine ribonucleotides de novo biosynthesis]
1. L-aspartate + IMP + GTP => adenylosuccinate + phosphate + GDP + 2 H+ (EC 6.3.4.4; ADENYLOSUCCINATE-SYNTHASE-RXN)
   enzyme: adenylosuccinate synthase [Arabidopsis thaliana], encoded by AT3G57610; evidence: PMID 8790347, 10669609, 8819867. Note: The cDNA encoding adenylosuccinate synthetase (AdSS), the enzyme involved in the formation of the purine nucleotide AMP, has been isolated and characterized from Arabidopsis thaliana. The molecular function was confirmed by rescuing an ADSS-deficient E. coli strain. In addition the use of the microbial phytotoxin CPDQT-5 and derivatives clarified the enzyme being involved in the first of the two-step conversion of IMP to AMP, i.e. forming the intermediate adenylo-succinate. The protein was crystallized and the mode of action investigated also revealing the structural similarity between the plant AdSS and the E.coli enzyme.
2. adenylosuccinate => AMP + fumarate (EC 4.3.2.2; AMPSYN-RXN)
   no enzyme is linked to this step in the database
3. ATP + AMP <=> 2 ADP (EC 2.7.4.3; ADENYL-KIN-RXN)
   enzyme: AMP kinase [Arabidopsis thaliana], encoded by AT5G60340; evidence: PMID 11696011, 14670601, 21749322, 16664952, 18252705, 7766884, 18162585, 23121860, 15618410. Note: Adenylate kinase (AK) is ubiquitous in the cells of all living organisms and plays a crucial role in adenine nucleotide metabolism, governing the equilibrium of adenylates in vivo. In plants the enzyme's activity has profound consequences for photosynthetic and respiratory metabolism, as well as primary metabolism under low oxygen conditions (hypoxia and anoxia). Various isoforms of AK were found in different subcellular locations and with various functions in a wide range of plant species, such as Zea mays, Solanum tuberosum, and Oryza sativa. The Arabidopsis thaliana genome contains 10 genes with an adenylate/cytidylate kinase signature, eight of which identified as putative adenylate kinases (AMK1 through AMK7 and AAK6). At least two members (AMK2 and AMK5) of this gene family are targeted to plastids, AMK3 and AMK4 are cytosolic, AMK7 is mitochondrial and AAK6 is located in the nucleus. The location of AMK1 is disputed. In one report a reduced adenylate kinase activity was observe in isolated chloroplasts from mutants with disruption of AMK1, leading to the conclusion that AMK1 is located in plastids. However, later work using a stably transformed GFP-fusion with AMK1 revealed mitochondrial localization. It is possible that this enzyme has dual targeting. Expression analysis found that AMK1 to AMK5 are much higher expressed than AMK6, and that AMK7 is expressed at the detection limit. Expression of AMK2 and AMK5 was positively correlated with the expression of genes involved in photosynthesis and major carbohydrate metabolism, and the expression of AMK3, AMK4, and AMK1 was negatively correlated with genes of photosynthesis and uncorrelated with genes of carbohydrate metabolism. A significant positive correlation was found for the expression of AMK1 with genes of light-independent energy metabolism. The AAK6 gene has been cloned and expressed in Escherichia coli, and the recombinant protein was purified and characterized. The enzyme has characteristic adenylate kinase properties, with ATP as the preferred phosphate donor and AMP as the best phosphate acceptor, although the enzyme can phosporylate a few other nucleotides, including dAMP. AAK6 T-DNA insertion mutants had decreased stem growth compared with wild-type plants, suggesting it is an essential growth factor in Arabidopsis.
   enzyme: adenylate kinase [Chlamydomonas reinhardtii], encoded by CPC1 (Cre03.g183200); evidence: PMID 17932292, 15292403. Note: CPC1 is part of the central pair associated complex, which is an essential regulator of axonemal dynein activity in eukaryotc cilia. It consists of two functional domains, a single EF hand motif at the C-terminus and a centrally located adenylate kinase domain. The CPC1 complex is essential for maintaining for maintaining normal ATP concentrations in the flagellum. ProMEX peptides
   enzyme: adenylate kinase [Arabidopsis thaliana], encoded by AT2G37250; located in chloroplast; evidence: PMID 15618410. Note: The enzyme catalyzing the reversible transphosphorylation reaction that interconverts ADP to ATP and AMP, i.e. adenylate kinase has been identified and characterized in Arabidopsis thaliana. The enzyme is located in the chloroplast as demonstrated by both cellular fractionation and green fluorescent protein (GFP) localization experiments.
[adenosine deoxyribonucleotides de novo biosynthesis I]
4. ADP + a reduced thioredoxin => dADP + an oxidized thioredoxin + H2O (EC 1.17.4.1; ADPREDUCT-RXN)
   enzyme: ribonucleoside-diphosphate reductase [Arabidopsis thaliana], encoded by AT5G40942; evidence: PMID 16399800. Note: The cDNA encoding the small subunit (R2) of ribonucleotide reductase (RNR) has been identified and characterized in Arabiodpsis thaliana. The gene (At5g40942, RNR2B) belongs to a small gene family of three members which encode for the small subunit of RNR. Mutation in the RNR2B gene resulted in reduced deoxynucleoside triphosphate levels (dNTP's) and developmental defects but was not lethal which has been discussed as a consequence of the presence of two more redundant genes (RNR2A, TSO2) encoding for the small subunit or RNR.
   enzyme: ADP reductase [Arabidopsis thaliana], gene not recorded (protein ribonucleoside-pyrophosphate reductase); evidence: PMID 10542051, 17346262, 19492792, 16368684, 15158709, 7821432, 16399800. Note: General Background Ribonucleotide reductases (RNRs) catalyze the conversion of ribonucleotides to 2'-deoxyribonucleotides which are the precursors for DNA synthesis and repair. These enzymes are divided into three classes, I, II and III. Class I has been divided into classes Ia and Ib and recently class Ic was added (in ). All three classes share a conserved active site cysteine residue that is converted to a cysteinyl radical which abstracts a hydrogen atom form the ribose ring of the substrate. Classes I, II and III are distinguished by their metal and cofactor requirements and may vary in subunit composition, residues involved in catalysis, dependence on dioxygen, use of NDP and/or NTP substrates, electron source used as reductant, and number of allosteric sites. Class Ia enzymes are found in eukaryotes, eubacteria, bacteriophages and viruses (see the enzymes from humans, Arabidopsis thaliana and "E. coli). Class Ib enzymes are found in eubacteria (see ribonucleoside-diphosphate reductase 2 from E. coli). A class Ic enzyme has been identified in Chlamydia trachomatis. Class II enzymes have been found mostly in archaea and eubacteria (see the enzyme from Thermotoga maritima), although they were also reported from the eukaryotes Euglena gracilis and Dictyostelium discoideum. Class III (anaerobic, oxygen-sensitive) enzymes have been found in archaea, eubacteria and bacteriophages (see ribonucleoside-triphosphate reductase from E. coli). Reviewed in. About This Enzyme The class Ia ribonucleoside-diphosphate reductase (RDPR) from Arabidopsis thaliana catalyzes the conversion of all four ribonucleoside diphosphates to deoxyribonucleoside diphosphates. The active protein is a heterotetramer with an α2β2 structure. The large subunit is encoded by a single gene (AT2G21790) in the Arabidopsis genome, while the small subunit is encoded by three genes - AT3G23580, TSO2, and RNR2B. The cDNAs encoding both subunits of the Arabidopsis thaliana ribonucleotide reductase were isolated, and the proteins were recombinantly expressed in E. coli. The proteins formed an active holoenzyme and demonstrated ribonucleotide reductase activity [PMID 10542051]. The small subunit provides a dinuclear non-heme iron center and a stable tyrosyl radical while the large subunit provides the substrate-binding site, an activation site, and a specificity site. A mutation in the large subunit (clr8- crinkled leaves 8) causes chloroplast malformation and affects leaf development.
5. ATP + dADP => ADP + dATP (EC 2.7.4.6; DADPKIN-RXN)
   enzyme: dADP kinase [Arabidopsis thaliana], encoded by AT4G09320; evidence: PMID 15465053. Note: Nucleoside diphosphate kinase (NDPK) is a ubiquitous housekeeping enzyme that catalyzes the transfer of a γ-phosphoryl group from a nucleoside triphosphate (NTP) to a nucleoside diphosphate (NDP) via a transient phosphorylation of a conserved histidine residue. While all of the eukaryotic NDPKs are homohexamers, some of the prokaryotic enzymes are homotetramers. In plants, NDPKs are involved in responses to heat stress, UV-B light signaling, growth, reactive oxygen species signaling, and phytochrome signaling. Arabidopsis thaliana expresses four NDPKs, which have been named NDPK1, NDPK2, NDPK3 and NDPK4. The main difference among the different isoforms involves their regulation. For example. NDPK2 is activated by phytochromes, while NDPK1 is not. The NDPK1, NDPK2 and NDPK3 proteins were purified and crystalized, and the crystal structures were reported.

Genes (6): AT3G57610, AT5G60340, CPC1, AT2G37250, AT5G40942, AT4G09320

Identifier: PWY-7229
Pathway class: Purine Nucleotide De Novo Biosynthesis
Sub-pathways: adenosine deoxyribonucleotides de novo biosynthesis I; adenosine ribonucleotides de novo biosynthesis
Linked pathways: L-aspartate -> L-aspartate biosynthesis; IMP -> Inosine-5'-phosphate Biosynthesis
Expected taxonomic range: Eukaryota; Archaea; Bacteria
References: PMID 2404765

Summary:
The first purine nucleotide that is synthesized de novo is IMP (IMP). IMP is converted to adenylo-succinate by the enzyme adenylosuccinate synthetase, and the latter is converted to the first adenosine nucleotide, AMP (AMP), by the action of adenylosuccinate lyase. AMP is phosphorylated to ADP and subsequently to ATP. While the first phosphorylation is catalyzed by the dedicated enzyme adenylate kinase, reactions that convert ADP to ATP are numerous and found in multiple pathways, including fueling pathways such as anaerobic respiration, TCA-aerobic respiration, fermentation, and glycolysis. However, a major source for this conversion is the ATP synthase complex, which is membrane bound and utilizes the proton gradient across membranes to phosphorylate ADP. This is the reaction depicted in this pathway. ADP can also be converted to the deoxy form dADP (dADP) by the enzyme nucleoside diphosphate reductase. Once formed, dADP can be phosphorylated into the DNA building block dATP by the broad substrate range enzyme nucleoside diphosphate kinase. In bacterial systems genetic studies indicate that the majority of de novo purine biosynthetic genes are unlinked but may act as a single unit of regulation controlled by the `purR' repressor protein [PMID 2404765].
